RHEA:27546: anthranilate 3-monooxygenase (FAD)

Enzyme classification: EC 1.14.14.8, anthranilate 3-monooxygenase (FAD)
Equation: anthranilate + FADH2 + O2 = 3-hydroxyanthranilate + FAD + H2O + H(+)
Participants:
- anthranilate: CHEBI:16567; formula C7H6NO2, charge -1; SMILES Nc1ccccc1C(=O)[O-]
- FADH2 [FADH2(2−)]: CHEBI:58307; formula C27H33N9O15P2, charge -2; SMILES Cc1cc2c(cc1C)N(C[C@H](O)[C@H](O)[C@H](O)COP(=O)([O-])OP(=O)([O-])OC[C@H]1O[C@@H](n3cnc4c(N)ncnc43)[C@H](O)[C@@H]1O)c1[nH]c(=O)[nH]c(=O)c1N2
- O2 [dioxygen]: CHEBI:15379; formula O2, charge 0; SMILES O=O
- 3-hydroxyanthranilate: CHEBI:36559; formula C7H6NO3, charge -1; SMILES Nc1c(O)cccc1C(=O)[O-]
- FAD [FAD(3−)]: CHEBI:57692; formula C27H30N9O15P2, charge -3; SMILES Cc1cc2nc3c(=O)[n-]c(=O)nc-3n(C[C@H](O)[C@H](O)[C@H](O)COP(=O)([O-])OP(=O)([O-])OC[C@H]3O[C@@H](n4cnc5c(N)ncnc54)[C@H](O)[C@@H]3O)c2cc1C
- H2O [water]: CHEBI:15377; formula H2O, charge 0; SMILES O
- H(+) [hydron]: CHEBI:15378; formula H, charge 1; SMILES [H+]
Reaction SMILES (left to right): NC1=C(C(=O)[O-])C=CC=C1.CC1=CC2=C(C=C1C)N(C[C@H](O)[C@H](O)[C@H](O)COP(=O)([O-])OP(=O)([O-])OC[C@H]1O[C@@H](N3C=NC4=C3N=CN=C4N)[C@H](O)[C@@H]1O)C1=C(N2)C(=O)NC(=O)N1.O=O>>NC1=C(O)C=CC=C1C(=O)[O-].CC1=CC2=C(C=C1C)N(C[C@H](O)[C@H](O)[C@H](O)COP(=O)([O-])OP(=O)([O-])OC[C@H]1O[C@@H](N3C=NC4=C3N=CN=C4N)[C@H](O)[C@@H]1O)C1=NC(=O)[N-]C(=O)C1=N2.[H]O[H].[H+]
Status: approved, chemically balanced.
Cross-references: MetaCyc RXN-10724; KEGG R09517

Enzymes curated in Swiss-Prot (1 proteins, 1 organisms):
- Geobacillus thermodenitrificans (strain NG80-2): hpaH, Anthranilate 3-monooxygenase oxygenase component (A4IT51; experimental; PMID:19942660)

Literature: PMID:19942660
